Reaction: UTP + D-Glucosamine 1-phosphate <-> Diphosphate + UDPglucosamine (SABIO-RK)

Escherichia coli: UDP-N-acetylglucosamine diphosphorylase (EC 2.7.7.23), glmU (P0ACC7). Source: Dissection of the bifunctional Escherichia coli N-acetylglucosamine-1-phosphate uridyltransferase enzyme into autonomously functional domains and evidence that trimerization is absolutely required for glucosamine-1-phosphate acetyltransferase activity and cell growth (PMID 11084021).
  - D-Glucosamine 1-phosphate + UTP => Diphosphate + UDPglucosamine; recombinant; pH 7.4; kcat 23 s^-1